Transcription factor: PREB (prolactin regulatory element binding)
Organism: Homo sapiens
Source: CollecTRI
Content: signed transcription factor to target gene interactions collected from curated and text-mined resources

Activated targets (2):
- ABCA1 (ATP binding cassette subfamily A member 1): ExTRI, NTNU curated; PMID 20643408, 21521937
- CCL2 (C-C motif chemokine ligand 2): CytReg, ExTRI, NTNU curated, TRRUST; PMID 19426980

Targets with no sign in the literature, counted as activated by default (22):
- ADIPOQ (adiponectin, C1Q and collagen domain containing): ExTRI; PMID 19382911
- CD19 (CD19 molecule): ExTRI; PMID 9233624
- CYP11B1 (cytochrome P450 family 11 subfamily B member 1): ExTRI; PMID 18801336
- EPOR (erythropoietin receptor): ExTRI; PMID 21900195
- GCK (glucokinase): ExTRI; PMID 19267880
- GK (glycerol kinase): ExTRI; PMID 19267880
- IFNA1 (interferon alpha 1): ExTRI; PMID 2495183
- IGLL1 (immunoglobulin lambda like polypeptide 1): ExTRI; PMID 1730257, 9022034
- IL7 (interleukin 7): ExTRI; PMID 1730410
- INPPL1 (inositol polyphosphate phosphatase like 1): ExTRI; PMID 24052111
- INS (insulin): ExTRI; PMID 16752178, 19267880, 19382911, 21521937
- POU1F1 (POU class 1 homeobox 1): ExTRI; PMID 10194769
- PREB (prolactin regulatory element binding): ExTRI; PMID 10194769, 18755803, 18801336, 19267880, 19382911, 19426980
- PRKACA (protein kinase cAMP-activated catalytic subunit alpha): ExTRI; PMID 10194769
- PRL (prolactin): ExTRI, TRRUST; PMID 10194769, 16752178, 18755803, 19267880, 19426980, 20411477, 20643408, 20960102
- RAG2 (recombination activating 2): ExTRI; PMID 11781241
- RET (ret proto-oncogene): ExTRI; PMID 1868872
- SCARB1 (scavenger receptor class B member 1): ExTRI; PMID 18755803
- SLC18A2 (solute carrier family 18 member A2): ExTRI; PMID 9882615
- TRH (thyrotropin releasing hormone): ExTRI; PMID 20960102
- UGT1A7 (UDP glucuronosyltransferase family 1 member A7): ExTRI; PMID 16752178
- VPREB1 (V-set pre-B cell surrogate light chain 1): ExTRI; PMID 1730257, 1730258
